# NACA
Type: protein
Organism: Homo sapiens
Identifier: E9PAV3
Protein name: Nascent polypeptide-associated complex subunit alpha, muscle-specific form

Curated causal relations that act on it:
- ILK (Scaffold protein ILK) up-regulates NACA by phosphorylation at Ser1906 (PELEEQDsTQATTQQ).
  Evidence (PMID 15299025; Homo sapiens): The inactivation of gsk3? In response to adhesion and ilk activation (6) would then result in a thr-159-hypophosphorylated ?-Nac that would become unavailable for proteasome degradation but would become a substrate for the ilk kinase activity on residue ser-43. The ser-43-phosphorylated ?-Nac would preferentially interact with c-jun (30), translocate to the nucleus, and potentiate transcription
- GSK3B (Glycogen synthase kinase-3 beta) down-regulates NACA by phosphorylation at Thr2022 (NIQENTQtPTVQEES).
  Evidence (PMID 15005626; Homo sapiens, HEK-293 cell): Gsk3 beta-dependent phosphorylation of the alpha nac coactivator regulates its nuclear translocation and proteasome-mediated degradation.